Left side:
- dodecanoate (outside): CHEBI:18262; formula C12H23O2, charge -1; SMILES CCCCCCCCCCCC(=O)[O-]
- ATP [ATP(4−)] (inside): CHEBI:30616; formula C10H12N5O13P3, charge -4; SMILES Nc1ncnc2c1ncn2[C@@H]1O[C@H](COP(=O)([O-])OP(=O)([O-])OP(=O)([O-])[O-])[C@@H](O)[C@H]1O
- CoA [coenzyme A(4−)] (inside): CHEBI:57287; formula C21H32N7O16P3S, charge -4; SMILES CC(C)(COP(=O)([O-])OP(=O)([O-])OC[C@H]1O[C@@H](n2cnc3c(N)ncnc32)[C@H](O)[C@@H]1OP(=O)([O-])[O-])[C@@H](O)C(=O)NCCC(=O)NCCS
- H(+) [hydron] (outside): CHEBI:15378; formula H, charge 1; SMILES [H+]
Right side:
- dodecanoyl-CoA [lauroyl-CoA(4−)] (inside): CHEBI:57375; formula C33H54N7O17P3S, charge -4; SMILES CCCCCCCCCCCC(=O)SCCNC(=O)CCNC(=O)[C@H](O)C(C)(C)COP(=O)([O-])OP(=O)([O-])OC[C@H]1O[C@@H](n2cnc3c(N)ncnc32)[C@H](O)[C@@H]1OP(=O)([O-])[O-]
- AMP [adenosine 5'-monophosphate(2−)] (inside): CHEBI:456215; formula C10H12N5O7P, charge -2; SMILES Nc1ncnc2c1ncn2[C@@H]1O[C@H](COP(=O)([O-])[O-])[C@@H](O)[C@H]1O
- diphosphate [diphosphate(3−)] (inside): CHEBI:33019; formula HO7P2, charge -3; SMILES O=P([O-])([O-])OP(=O)([O-])O
- H(+) [hydron] (inside): CHEBI:15378; formula H, charge 1; SMILES [H+]
Reaction SMILES (left to right): CCCCCCCCCCCC(=O)[O-].NC1=NC=NC2=C1N=CN2[C@@H]1O[C@H](COP(=O)([O-])OP(=O)([O-])OP(=O)([O-])[O-])[C@@H](O)[C@H]1O.CC(C)(COP(=O)([O-])OP(=O)([O-])OC[C@H]1O[C@@H](N2C=NC3=C2N=CN=C3N)[C@H](O)[C@@H]1OP(=O)([O-])[O-])[C@@H](O)C(=O)NCCC(=O)NCCS.[H+]>>CCCCCCCCCCCC(=O)SCCNC(=O)CCNC(=O)[C@H](O)C(C)(C)COP(=O)([O-])OP(=O)([O-])OC[C@H]1O[C@@H](N2C=NC3=C2N=CN=C3N)[C@H](O)[C@@H]1OP(=O)([O-])[O-].NC1=NC=NC2=C1N=CN2[C@@H]1O[C@H](COP(=O)([O-])[O-])[C@@H](O)[C@H]1O.O=P([O-])([O-])OP(=O)([O-])O.[H+]
Status: approved, transport across a membrane, chemically balanced.

These participants make up RHEA:51816: dodecanoate(out) + ATP(in) + CoA(in) + H(+)(out) = dodecanoyl-CoA(in) + AMP(in) + diphosphate(in) + H(+)(in)
Specific form of: a fatty acid(out) + ATP(in) + CoA(in) + H(+)(out) = a fatty acyl-CoA(in) + AMP(in) + diphosphate(in) + H(+)(in) (RHEA:51580)
